GQ1c (cpd21589) in ModelSEED biochemistry

KEGG G00121

Formed in:
- CMP-N-acetylneuraminate + GT1c <=> CMP + GQ1c (rxn39553)
Consumed in:
- CMP-N-acetylneuraminate + GQ1c <=> CMP + GP1c (rxn39554)